BD 1008
organism not stated, Comparative Toxicogenomics Database, MeSH C085527

Interactions in context:
- BD 1008 analog binds to and results in decreased activity of SIGMAR1 protein (PMID 11426838)
